paxilline
organism not stated, Comparative Toxicogenomics Database, MeSH C048220

Effects on cell and tissue processes:
- paxilline results in increased negative regulation of large conductance calcium-activated potassium channel activity (PMID 32717242)
